EC 3.1.3.49: [pyruvate kinase]-phosphatase

Reaction catalysed:
- [pyruvate kinase] phosphate + H2O = [pyruvate kinase] + phosphate
Comments:
- Simultaneously dephosphorylates and activates EC 2.7.1.40 which has been inactivated by protein kinase.
Class: Hydrolases (EC 3.-.-.-) > Acting on ester bonds (EC 3.1.-.-) > Phosphoric monoester hydrolases (EC 3.1.3.-)
